Candidate Homo sapiens genes, from OCR of the figure and alias matching: TRADD, FADD, TRAF2, SHARPIN
Candidate Mus musculus genes, from OCR of the figure and alias matching: Tradd, Fadd, Traf2, Sharpin

Caption: Difference between SHARPIN presence and absence in regulating the NF-κB signaling pathway. (A) Presence of SHARPIN promotes canonical NF-κB signaling activation. Once stimulators bind with the receptors, associated molecules are recruited to activate the IKK complex. The complete LUBAC is involved in this process that serves a role in ubiquitination and fully activates the IKK complex. Subsequently, the phosphorylation and ubiquitination of IKBα contributes to the degradation of IKBα, which generates dimers. The dimers translocate into the nucleus and mediate target gene transcription. (B) Absence of SHARPIN attenuates canonical NF-κB signaling activation. When SHARPIN is absent, the LUBAC attenuates the phosphorylation and ubiquitination of IKBα, resulting in reduced IKBα degradation and inhibiting dimer translocation into the nucleus. Therefore, transcription of the target genes is inhibited. SHARPIN, shank-associated RH domain interactor; IKK, inhibition of κB kinase; LUBAC, linear ubiquitin chain assembly complex; TNF, tumor necrosis factor; TNFR1, TNF receptor 1; TRADD, TNFR type 1-associated DEATH domain protein; TRAF2, TNFR-associated factor 2; RIP1, receptor-interacting serine/threonine protein kinase 1; cIAP1/2, cellular inhibitor of apoptosis protein-1/2; FADD, FAS-associated death domain protein; HOIL-1L, heme-oxidized IRP2 ligase 1L; HOIP, HOIL-1 interacting protein; NEMO, NF-κB essential modulator; p, phosphorylated; Ub, ubiquitinated.
Paper: Shank-associated RH domain interactor signaling in tumorigenesis. Chong Zeng, et al. Oncol Lett. 2020 Sep;20(3):2579-2586. PMC7400965, F2
Pathway figure: Difference between SHARPIN presence and absence in regulating the NFKB signaling pathway
